Regulon: cymR regulon
Species: Bacillus subtilis 168
Database: CoryneRegNet 7
Regulator gene: BSU_27520, transcriptional regulator of cysteine biosynthesis

Targets (5):
Operon starting at BSU_27280
  - yrrT (BSU_27280), putative AdoMet-dependent methyltransferase: site GTTCCATCATTAATCCATAGTATACTTATAGGAATTATTAAATATGGAGT, experimental (DBTBS), PMID 16513748, 16885442, 17158660
Operon starting at BSU_39520
  - yxeK (BSU_39520), putative monooxygenase: site ATTCATATTAAACGACTAGGAATATAGGAGTTTATTTTTCGCATT, experimental (DBTBS), PMID 16513748
- cysK (BSU_00730), cysteine synthase: site GATTATATACATAATACCAATACAAATAGTCGGAAATTGAGGTGTCGAGA, experimental (DBTBS), PMID 16513748
Operon starting at BSU_08830
  - ssuB (BSU_08830), aliphatic sulfonate ABC transporter (ATP-binding protein): site TATCAAAAATCGTATTTAAAAAAGAGTTGACATATCGGAATAATTTGAATTAACATGTTA, experimental (DBTBS), PMID 16513748
- ydbM (BSU_04520), putative acyl-CoA dehydrogenase: site AAAAATGGCAGGAAATCTATAATACATATTAAATTTATCGGAATTAAAACTGGGGGGCTGCCGG, experimental (DBTBS), PMID 16513748
